dieckol
organism not stated, Comparative Toxicogenomics Database, MeSH C503840

Dieckol results in decreased activity of protein:
- ACE (PMID 21556221)
